aliphatic sulfonate oxidoreductase
EC 1.97.1.13
Class: Oxidoreductases > Other oxidoreductases > Sole sub-subclass for oxidoreductases that do not belong in the other subclasses
Systematic name: aliphatic sulfonate:ferredoxin oxidoreductase (sulfite-releasing)
Also called: WOR5; PF1479 (locus name); PF1480 (locus name)

Reaction:
an aliphatic sulfonate + 2 H2O + 4 oxidized ferredoxin = a carboxylate + sulfite + 4 reduced ferredoxin + 4 H+ (overall reaction)
(1a) an aliphatic sulfonate + H2O + 2 oxidized ferredoxin = an aldehyde + sulfite + 2 reduced ferredoxin + 2 H+
(1b) an aldehyde + H2O + 2 oxidized ferredoxin = a carboxylate + 2 reduced ferredoxin + 2 H+

Reactions in KEGG:
Alkanesulfonate + 2 H2O + 4 Oxidized ferredoxin <=> Carboxylate + Sulfite + 4 Reduced ferredoxin + H+ (R13387)
Alkanesulfonate + H2O + 2 Oxidized ferredoxin <=> Aldehyde + Sulfite + 2 Reduced ferredoxin (R13385)
Aldehyde + H2O + Oxidized ferredoxin <=> Carboxylate + 2 Reduced ferredoxin + H+ (R13386)

Substrates:
aliphatic sulfonate; H2O; oxidized ferredoxin; aldehyde

Products:
carboxylate; sulfite; reduced ferredoxin; H+; aldehyde

Comment:
An oxygen-sensitive enzyme that contains tungsten-molybdopterin and iron-sulfur clusters, isolated the hyperthermophilic archaeon Pyrococcus furiosus. In that organism the enzyme is heterodimeric, comprising a catalytic subunit that contains the active site tungsto-bispyranopterin cofactor and a [4Fe-4S] cluster and an electron-transfer subunit that contains four additional [4Fe-4S] clusters. The activity involves two steps: an oxidative desulfonation reaction, followed by the activation of a second water molecule and oxidation of the resulting aldehyde (cf. EC 1.2.7.5, aldehyde ferredoxin oxidoreductase).

Orthologs:
aliphatic sulfonate oxidoreductase catalytic subunit (wor5, K27878)

History:
EC 1.97.1.13 created 2024

References:
Mathew LG et al. An unprecedented function for a tungsten-containing oxidoreductase. J Biol Inorg Chem 27:747-758 (2022) PMID:36269456
